Fatty acid biosynthesis in Streptococcus pneumoniae (strain P1031)

Class: Lipid metabolism

Member: Beta-ketoacyl-[acyl-carrier-protein] synthase III, gene fabH (SPP_0448), UniProt C1CIR8, EC 2.3.1.180
  malonyl-[ACP] + acetyl-CoA + H(+) = 3-oxobutanoyl-[ACP] + CO2 + CoA [RHEA:12080]
  Location: Cytoplasm
  Function: Catalyzes the condensation reaction of fatty acid synthesis by the addition to an acyl acceptor of two carbons from malonyl-ACP. Catalyzes the first condensation reaction which initiates fatty acid synthesis and may therefore play a role in governing the total rate of fatty acid production. Possesses both acetoacetyl-ACP synthase and acetyl transacylase activities. Its substrate specificity determines the biosynthesis of branched-chain and/or straight-chain of fatty acids.
  Evidence for the pathway: by sequence model
